# Cadaverine + H2O + Oxygen <=> 5-Aminopentanal + Ammonia + Hydrogen peroxide
KEGG reaction R06740

## Equation
Cadaverine + H2O + Oxygen <=> 5-Aminopentanal + Ammonia + Hydrogen peroxide

## Compounds
- H2O (C00001, H2O)
- Oxygen (C00007, O2)
- Ammonia (C00014, NH3)
- Hydrogen peroxide (C00027, H2O2)
- Cadaverine (C01672, C5H14N2)
- 5-Aminopentanal (C12455, C5H11NO)

## Substrate-product pairs
- Cadaverine / 5-Aminopentanal (RC00062)
- Oxygen / Hydrogen peroxide (RC02755)

## Pathways
- Tropane, piperidine and pyridine alkaloid biosynthesis (map00960)
- Metabolic pathways (map01100)
- Biosynthesis of secondary metabolites (map01110)

## Enzymes
- primary-amine oxidase (EC 1.4.3.21)

## Orthologs
- primary-amine oxidase (AOC3, AOC2, K00276): human AOC2, AOC3; Arabidopsis AT1G31670, AT1G31690, AT1G31710, CuAO1, AT2G42490, AT3G43670, AT4G12290, AO1; E. coli tynA

## Cross-references
- RHEA: 69135
